Organism: Homo sapiens

Regulation collected from pathway and interaction resources:
1. IL20 (Interleukin-20) acts on [this complex] [CellChatDB, CellPhoneDB, HPMR, ICELLNET; PMID 11163236, 11564763, 12351624, 12974481, 14580208, 15032600]
2. IL24 (Interleukin-24) acts on [this complex] [CellChatDB, CellPhoneDB, HPMR, ICELLNET; PMID 11564763, 11706020, 12974481, 15032600]
3. IL19 (Interleukin-19) acts on [this complex] [CellChatDB, CellPhoneDB, HPMR, ICELLNET; PMID 11564763, 12974481, 15032600]

Intercellular roles and location: cell surface, extracellular, intracellular, plasma membrane, plasma membrane transmembrane, receptor, transmembrane

Target: IL20RA+IL20RB
Identifier: complex of Q6UXL0_Q9UHF4